FABP1: innate immunity interactions
Curated in InnateDB. Organism: Homo sapiens.

- SNTA1 physically interacts with FABP1 (physical interaction). peptide array, PMID 15123239; unspecified method, PMID 15123239